Pathway figure: Queuosine Biosynthesis Is Required for Sinorhizobium meliloti-Induced Cytoskeletal Modifications on HeLa Cells and Symbiosis with Medicago truncatula
Paper: Queuosine Biosynthesis Is Required for Sinorhizobium meliloti-Induced Cytoskeletal Modifications on HeLa Cells and Symbiosis with Medicago truncatula . Marta Marchetti, et al. PLoS One. 2013;8(2):e56043. PMC3568095, F4

Caption: preQ0: 7-cyano-7-deazaguanine, preQ1: 7-(aminomethyl)-7-deazaguanine, AdoMet: S-adenosyl-L-methionine, EpoxyQ: epoxyqueuosine, Q: queuosine. Adapted from , .
